A compound

## Properties
Formula: C48H80N7O21P3S
Exact mass: 1215.4341
Mol weight: 1216.17

## Reactions
this compound + NAD+ <=> 3alpha,7alpha,12alpha-Trihydroxy-5beta-24-oxocholestanoyl-CoA + NADH + H+ (R04812, EC 1.1.1.-)
this compound <=> (24E)-3alpha,7alpha,12alpha-Trihydroxy-5beta-cholest-24-enoyl-CoA + H2O (R04813, EC 4.2.1.107)
(25R)-3alpha,7alpha,12alpha-Trihydroxy-5beta-cholestan-26-oyl-CoA + H2O + Acceptor <=> this compound + Reduced acceptor (R07374, EC 1.17.99.3)

## Pathways
Primary bile acid biosynthesis (map00120)
Metabolic pathways (map01100)

## Modules
Bile acid biosynthesis, cholesterol => cholate/chenodeoxycholate (M00104)
beta-Oxidation, peroxisome, tri/dihydroxycholestanoyl-CoA => choloyl/chenodeoxycholoyl-CoA (M00862)

## Classification
Lipids > ST  Sterol lipids > ST04 Bile acids and derivatives > ST0403 C27 bile acids, alcohols, and derivatives

The compound described above: (24R,25R)-3alpha,7alpha,12alpha,24-Tetrahydroxy-5beta-cholestanoyl-CoA
KEGG compound C15614
Also called: (24R,25R)-3alpha,7alpha,12alpha,24-Tetrahydroxy-5beta-cholestan-26-oyl-CoA

## Cross-references
PubChem: 17396605
LIPIDMAPS: LMST04030230
NIKKAJI: J2.795.109K
